# (Gal)1 (GalNAc)1 (Glc)1 (Ser/Thr)1
KEGG glycan G09702

Properties:
Mass: 527.5 (Ser/Thr)
Composition: (Gal)1 (GalNAc)1 (Glc)1 (Ser/Thr)1

Cross-references:
CCSD:
GlyTouCan: G71703UN
JCGGDB: JCGG-STR007491
